Reaction: 3-(Acyloxy)acyl group of bacterial toxin + 2 H2O = 3-Hydroxyacyl group of bacterial toxin + 2 Fatty acid
Not balanced or not checked.

The same reaction in each source database:
- ModelSEED: 2 H2O + 3-(Acyloxy)acyl group of bacterial toxin = 2 H+ + 3-Hydroxyacyl group of bacterial toxin + 2 Fatty acid

Names: acyloxyacyl hydrolase

Source identifiers: ModelSEED rxn39511
MetaNetX MNXR182987
